Kinetic measurements of one enzymatic reaction
Eubacterium barkeri: 2-hydroxymethylglutarate dehydrogenase (EC 1.1.1.291).
  - forward direction; rate law Noncompetitive product inhibition; recombinant; pH 9.2; Ki(NADH) 3e-05 ± 7e-06 M, concentration((S)-2-(Hydroxymethyl)glutarate) 0.002 M, concentration(unknown compound) 5e-05 mg/ml, concentration(NADH) 0 to 3e-05 M, concentration(NAD+) 0.00015 to 0.002 M
  - forward direction; rate law Competitive product inhibition; recombinant; pH 9.2; concentration(NAD+) 0.002 M, concentration(NADH) 0 to 3e-05 M, concentration((S)-2-(Hydroxymethyl)glutarate) 0.0001 to 0.0008 M, concentration(unknown compound) 5e-05 mg/ml, Ki(NADH) 6.8e-06 ± 1.5e-06 M
  - forward direction; recombinant; pH 9.2; kcat/Km((S)-2-(Hydroxymethyl)glutarate) 5e+05 M^-1 s^-1, Km((S)-2-(Hydroxymethyl)glutarate) 0.00024 M, concentration(NAD+) 0.005 M, Vmax 119 s^-1, concentration(unknown compound) 5e-05 mg/ml
Eubacterium barkeri: 2-hydroxymethylglutarate dehydrogenase (EC 1.1.1.291), Hgd (Q0QLF5). Source: Molecular and functional analysis of nicotinate catabolism in Eubacterium barkeri (PMID 16894175).
  - reverse direction; pH 9.2; Km((S)-2-Formylglutarate) 6.1e-05 M, concentration(NADH) 0.00025 M
  - reverse direction; pH 9.2; concentration((S)-2-Formylglutarate) 0.0012 M, Km(NADH) 1.6e-05 M
Eubacterium barkeri: 2-hydroxymethylglutarate dehydrogenase (EC 1.1.1.291), Hgd (Q0QLF5). Source: Structural and kinetic properties of a beta-hydroxyacid dehydrogenase involved in nicotinate fermentation (PMID 18680749).
  - forward direction; rate law Ordered Bi Bi; recombinant; pH 9.2; concentration(unknown compound) 5e-05 mg/ml, Km((S)-2-(Hydroxymethyl)glutarate) 0.00024 ± 8e-05 M, concentration((S)-2-(Hydroxymethyl)glutarate) 0.0001 to 0.0008 M, Vmax 120 ± 13 s^-1, Km(NAD+) 0.00014 ± 4e-05 M, concentration(NAD+) 0.00015 to 0.002 M, Ki((S)-2-(Hydroxymethyl)glutarate) 0.0015 ± 0.0005 M

Reaction: NAD+ + (S)-2-(Hydroxymethyl)glutarate <-> NADH + H+ + (S)-2-Formylglutarate (SABIO-RK)